shexiang baoxin
Homo sapiens, Comparative Toxicogenomics Database, MeSH C526712

Shexiang baoxin results in increased expression of mRNA:
- CYP3A4 (PMID 22178124)

Interactions in context:
- shexiang baoxin promotes the reaction [CYP3A4 protein results in increased metabolism of Midazolam] (PMID 22178124)
- shexiang baoxin results in increased expression of and results in increased activity of CYP3A4 protein (PMID 22178124)
